Relations of Homo sapiens MEGF10 in PhosphoSitePlus, through Pathway Commons

MEGF10 has its phosphorylation controlled by SRC [PMID 23954233, 28498977].